CAMK1
Type: protein
Organism: Homo sapiens
Identifier: Q14012
Protein name: Calcium/calmodulin-dependent protein kinase type 1

Curated causal relations that act on it:
RAP1A (Ras-related protein Rap-1A) up-regulates the activity of CAMK1 (indirect).
  Evidence (PMID 21791615; Homo sapiens): The present study indicates that Epac1 and Rap1 are involved in activation of CaMKI for Ser47 phosphorylation in GCM1. We found here that cAMP-dependent activation of Epac1 and Rap1 but not PKA is able to activate CaMKI to mediate Ser47 (S47) phosphorylation in GCM1.

CAMK1 (Calcium/calmodulin-dependent protein kinase type 1) up-regulates the activity of CAMK1 by phosphorylation at Thr177 (DPGSVLStACGTPGY).
  Evidence (PMID 8253780; in vitro): CaM kinase I was autophosphorylated in a Ca2+/CaM-dependent manner at a threonyl residue (Thr-177) which is located at a position equivalent to that of the threonyl residue (Thr-197) autophosphorylated in cAMP-dependent protein kinase.

CAMKK1 (Calcium/calmodulin-dependent protein kinase kinase 1) up-regulates the activity of CAMK1 by phosphorylation at Thr177 (DPGSVLStACGTPGY).
  Evidence (PMID 8253780): Human calcium-calmodulin dependent protein kinase I: cDNA cloning, domain structure and activation by phosphorylation at threonine-177 by calcium-calmodulin dependent protein kinase I kinase.

CAMKK2 (Calcium/calmodulin-dependent protein kinase kinase 2) up-regulates the activity of CAMK1 by phosphorylation at Thr177 (DPGSVLStACGTPGY).
  Evidence (PMID 7641687): Human calcium-calmodulin dependent protein kinase I: cDNA cloning, domain structure and activation by phosphorylation at threonine-177 by calcium-calmodulin dependent protein kinase I kinase.

PPM1F (Protein phosphatase 1F) down-regulates the activity of CAMK1 by dephosphorylation.
  Evidence (PMID 11726284; Homo sapiens): Calmodulin-dependent protein kinase phosphatase (CaMKP) dephosphorylates and concomitantly deactivates multifunctional Ca(2+)/calmodulin-dependent protein kinases , such as CaMKI, CaMKII, and CaMKIV.

FBXL12 (F-box/LRR-repeat protein 12) down-regulates the quantity of CAMK1 by ubiquitination.
  Evidence (PMID 23707388; Mus musculus, MLE-12 cell): Here, we show that a ubiquitin E3 ligase component, F-box protein Fbxl12, mediates CaMKI degradation via a proteasome-directed pathway leading to disruption of cyclin D1/cdk4 complex. Endogenous Fbxl12 and CaMKI interacted as demonstrated after Fbxl12 immuno-precipitation followed by immunoblot analysis with CaMKI antibodies assembly and resultantG1 arrest in lung epithelia. Fbxl12 targets CaMKI for ubiquitination.